Sivakumar2011_WntSignalingPathway (BioModels BIOMD0000000397) (part 1 of 2)

Organism: Mammalia
Publication: PMID 21978399
Annotated as: GO:0060070

Sivakumar2011_WntSignalingPathway
The secreted protein Wnt activates the heptahelical receptor Frizzled on nieghboring cells. Activation of Frizzled causes the recruitment of additional membrane proteins which in turn result in 1) the activation of the protein Dishevelled via phosphorylation and 2) the activation of a heterotrimeric G protein of unknown type. Activation of Dishevelled results in the down-regulation of the Beta-Catenin destruction complex which causes ubiquitination of Beta-Catenin and its ultimate degradation via the proteasome. Inhibition of the Beta-Catenin destruction complex yields a higher cytosolic concentration of Beta-Catenin, which enters the nucleus, binds various transcriptional regulatory molecules including the TCF/LEF class of proteins, and results in the transcription of TCF/LEF target genes. Activation of the heterotrimeric G-protein pathway in turn activates Phospholipase C which in turn catalyzes the catalysis of PI(4,5)P2 into DAG and IP3.
Reference:
The Wnt signalling pathway.
You Wnt some, you lose some: oncogenes in the Wnt signaling pathway.
Wnt signaling pathway.
This model is described in the article:
A systems biology approach to model neural stem cell regulation by notch, shh, wnt, and EGF signaling pathways.
Sivakumar KC, Dhanesh SB, Shobana S, James J, Mundayoor S.
OMICS 2011 Oct; 15(10): 729-737
Abstract:
The Notch, Sonic Hedgehog (Shh), Wnt, and EGF pathways have long been known to influence cell fate specification in the developing nervous system. Here we attempted to evaluate the contemporary knowledge about neural stem cell differentiation promoted by various drug-based regulations through a systems biology approach. Our model showed the phenomenon of DAPT-mediated antagonism of Enhancer of split [E(spl)] genes and enhancement of Shh target genes by a SAG agonist that were effectively demonstrated computationally and were consistent with experimental studies. However, in the case of model simulation of Wnt and EGF pathways, the model network did not supply any concurrent results with experimental data despite the fact that drugs were added at the appropriate positions. This paves insight into the potential of crosstalks between pathways considered in our study. Therefore, we manually developed a map of signaling crosstalk, which included the species connected by representatives from Notch, Shh, Wnt, and EGF pathways and highlighted the regulation of a single target gene, Hes-1, based on drug-induced simulations. These simulations provided results that matched with experimental studies. Therefore, these signaling crosstalk models complement as a tool toward the discovery of novel regulatory processes involved in neural stem cell maintenance, proliferation, and differentiation during mammalian central nervous system development. To our knowledge, this is the first report of a simple crosstalk map that highlights the differential regulation of neural stem cell differentiation and underscores the flow of positive and negative regulatory signals modulated by drugs.

Compartments: default (size 1); Plasma Membrane (size 1); Nucleus (size 1); Cell Membrane (size 1)

Species
- Wnt [default]: symbol s5; protein; initial 0; UniProt P56704 WNT3A. Long Name: Wingless-type MMTV integration site family member Synonym: Wingless Accession: P01444
- Complex_br_(Wnt/Frizzled): symbol s16; complex; in Plasma Membrane; initial 0. Long Name: Long Name: Long name not specified Synonym: Synonym not specified Accession: U05624 Heterodimer Member Info: Frizzled#PROTEIN#Frizzled#P01428##;Wnt#PROTEIN#Wingless-type MMTV integration site family member#P01444#Wingless#
- Frizzled: symbol s1; protein; in Plasma Membrane; initial 3; UniProt P18537 fz. Long Name: Frizzled Synonym: Synonym not specified Accession: P01428
- Complex_br_(Frizzled/Wnt/_br_LRP5/6): symbol s27; complex; in Plasma Membrane; initial 0. Long Name: Long Name: Long name not specified Synonym: Synonym not specified Accession: U05626 Heterodimer Member Info: Frizzled#PROTEIN#Frizzled#P01428##;LRP5/6#PROTEIN#Low density lipoprotein receptor related protein#P01431#Arrow#;Wnt#PROTEIN#Wingless-type MMTV integration site family member#P01444#Wingless#
- LRP5/6: symbol s28; protein; in Plasma Membrane; initial 3; UniProt O75581 LRP6; UniProt O75197 LRP5. Long Name: Low density lipoprotein receptor related protein Synonym: Arrow Accession: P01431
- Casein Kinase 1: symbol s30; protein; in Plasma Membrane; initial 1; UniProt P54367 CkIalpha. Long Name: Casein Kinase 1 Synonym: CK1 Accession: P01460
- Casein Kinase 2: symbol s31; protein; in Plasma Membrane; initial 3; UniProt P67870 CSNK2B; UniProt P68400 CSNK2A1. Long Name: Casein Kinase 2 Synonym: Casein Kinase II,Protein Kinase CK2 Accession: P01459
- ATP: symbol s32; simple molecule; in Plasma Membrane; initial 1; CHEBI:15422. Long Name: ATP Synonym: Synonym not specified Accession: S01878
- ADP: symbol s33; simple molecule; in Plasma Membrane; initial 0; CHEBI:16761. Long Name: ADP Synonym: Synonym not specified Accession: S01880
- Glycogen Synthase Kinase-3_Beta_: symbol s37; protein; in Plasma Membrane; initial 0; UniProt P49841 GSK3B. Long Name: Glycogen Synthase Kinase-3Beta Synonym: GSK3B,GSK3Beta,Sgg,Shaggy,Zeste White 3,Zw3 Accession: P01441
- Diversin: symbol s46; protein; in Plasma Membrane; initial 1; UniProt Q8UVT6. Long Name: Diversin Synonym: Ankrd6 Accession: P01466
- Complex_br_(Ebi/Siah-1): symbol s75; complex; in Plasma Membrane; initial 3. Long Name: Long Name: Long name not specified Synonym: Synonym not specified Accession: U05622 Heterodimer Member Info: Siah-1#PROTEIN#Seven in absentia homolog 1#P01433#seven in absentia|seven in absentia homolog|siah|sina#;Ebi#PROTEIN#Ebi#P01453#IRA1#
- Complex_br_(Siah-1/Ebi): symbol s101; complex; in Plasma Membrane; initial 0. Long Name: Long Name: Long name not specified Synonym: Synonym not specified Accession: U05612 Heterodimer Member Info: Siah-1#PROTEIN#Seven in absentia homolog 1#P01433#seven in absentia|seven in absentia homolog|siah|sina#;Ebi#PROTEIN#Ebi#P01453#IRA1#
- FRAT: symbol s102; protein; in Plasma Membrane; initial 3; UniProt Q92837 FRAT1. Long Name: Frequently rearranged in advanced T-cell lymphomas Synonym: Frequently rearranged in advanced T-cell lymphomas Accession: P01467
- Complex_br_(Dishevelled/Beta-Arrestin/_br_Frodo) [Plasma Membrane]: symbol s107; complex; initial 3. Long Name: Long Name: Long name not specified Synonym: Synonym not specified Accession: U05637 Heterodimer Member Info: Dishevelled#PROTEIN#Dishevelled#P01447#Dvl#;Beta-Arrestin#PROTEIN#Beta-Arrestin#P01456#BetaArr1|BetaArr2#;Frodo#PROTEIN#Frodo#P01470#frd#
- Complex_br_(Axin/PP2A/_br_Adenomatous Polyposis Coli): symbol s121; complex; in Plasma Membrane; initial 4. Long Name: Long Name: Long name not specified Synonym: Synonym not specified Accession: U05614 Heterodimer Member Info: Axin#PROTEIN#Axin#P01429#Axis Inhibitor Protein|Conductin#;PP2A#PROTEIN#Protein phosphatase 2A#P01438#PP2A|PP2A B56 subunit|Protein Phosphatase 2A#;Adenomatous Polyposis Coli#PROTEIN#Adenomatous Polyposis Coli#P01468#APC#
- Complex_br_(Adenomatous Polyposis Coli/Axin/_br_Diversin/Casein Kinase 1/_br_Glycogen Synthase Kinase-3_Beta_/PP2A): symbol s155; complex; in Plasma Membrane; initial 0. Long Name: Long Name: Long name not specified Synonym: Synonym not specified Accession: U05615 Heterodimer Member Info: Axin#PROTEIN#Axin#P01429#Axis Inhibitor Protein|Conductin#;PP2A#PROTEIN#Protein phosphatase 2A#P01438#PP2A|PP2A B56 subunit|Protein Phosphatase 2A#;Glycogen Synthase Kinase-3Beta#PROTEIN#Glycogen Synthase Kinase-3Beta#P01441#GSK3B|GSK3Beta|Sgg|Shaggy|Zeste White 3|Zw3#;Casein Kinase 1#PROTEIN#Casein Kinase 1#P01460#CK1#;Diversin#PROTEIN#Diversin#P01466#Ankrd6#;Adenomatous Polyposis Coli#PROTEIN#Adenomatous Polyposis Coli#P01468#APC#
- Complex_br_(Adenomatous Polyposis Coli/Axin/_br_PP2A): symbol s164; complex; in Plasma Membrane; initial 0. Long Name: Long Name: Long name not specified Synonym: Synonym not specified Accession: U05611 Heterodimer Member Info: Axin#PROTEIN#Axin#P01429#Axis Inhibitor Protein|Conductin#;PP2A#PROTEIN#Protein phosphatase 2A#P01438#PP2A|PP2A B56 subunit|Protein Phosphatase 2A#;Adenomatous Polyposis Coli#PROTEIN#Adenomatous Polyposis Coli#P01468#APC#
- Pygo: symbol s171; protein; in Nucleus; initial 2; UniProt Q9V9W8 pygo. Long Name: Pygopus Synonym: Pygopus Accession: P01464
- CBP: symbol s172; protein; in Nucleus; initial 2; UniProt P45481 Crebbp. Long Name: CREB binding protein Synonym: CREB binding protein Accession: P01448
- SWI/SNF: symbol s173; protein; in Nucleus; initial 2; UniProt O60264 SMARCA5. Long Name: Switched/Sucrose Non Fermentation Synonym: Switched/Sucrose Non Fermentation Accession: P01435
- Bcl9: symbol s170; protein; in Nucleus; initial 2; UniProt O00512 BCL9. Long Name: B-cell lymphoma 9 Synonym: B-cell lymphoma 9,Legless,Lgs Accession: P01450
- Wnt Target Genes: symbol s195; gene; in Nucleus; initial 0. Long Name: Wnt Target Genes Synonym: Axin,Conductin,CyclinD1,En-2,ID2,MMP7,Myc,Naked,Nkd,PPAR Delta,Siamois,TCF-1,Twin,Ubx,Xbra,Xnr3 Accession: G01558
- Complex_br_(TCF/Smad4): symbol s174; complex; in Nucleus; initial 4. Long Name: Long Name: Long name not specified Synonym: Synonym not specified Accession: U05613 Heterodimer Member Info: TCF#PROTEIN#T cell factor#P01437#LEF|Lymphocyte Enhance Binding Factor|Pangolin|T Cell Factor#;Smad4#PROTEIN#Mothers against decapentaplegic homolog 4#P01455#MAD homolog 1|MAD homolog 4|Mothers against decapentaplegic homolog 1|Mothers against decapentaplegic homolog 4|Smad1#
- Wnt [Cell Membrane]: symbol s239; protein; initial 5; UniProt A4F2Q1. Long Name: Wingless-type MMTV integration site family member Synonym: Wingless Accession: P01444
- _Beta_-Catenin [Plasma Membrane]: symbol s36; protein; initial 5; UniProt P35222 CTNNB1. Long Name: Beta-Catenin Synonym: Armadillo Accession: P01432
- Complex_br_(Adenomatous Polyposis Coli/Axin/_br__Beta_-Catenin/PP2A): symbol s123; complex; in Plasma Membrane; initial 0. Long Name: Long Name: Long name not specified Synonym: Synonym not specified Accession: U05633 Heterodimer Member Info: Axin#PROTEIN#Axin#P01429#Axis Inhibitor Protein|Conductin#;Beta-Catenin#PROTEIN#Beta-Catenin#P01432#Armadillo#;PP2A#PROTEIN#Protein phosphatase 2A#P01438#PP2A|PP2A B56 subunit|Protein Phosphatase 2A#;Adenomatous Polyposis Coli#PROTEIN#Adenomatous Polyposis Coli#P01468#APC#
- Complex_br_(Adenomatous Polyposis Coli/Axin/_br_Diversin/_Beta_-Catenin/_br_PP2A): symbol s129; complex; in Plasma Membrane; initial 0. Long Name: Long Name: Long name not specified Synonym: Synonym not specified Accession: U05625 Heterodimer Member Info: Axin#PROTEIN#Axin#P01429#Axis Inhibitor Protein|Conductin#;Beta-Catenin#PROTEIN#Beta-Catenin#P01432#Armadillo#;PP2A#PROTEIN#Protein phosphatase 2A#P01438#PP2A|PP2A B56 subunit|Protein Phosphatase 2A#;Diversin#PROTEIN#Diversin#P01466#Ankrd6#;Adenomatous Polyposis Coli#PROTEIN#Adenomatous Polyposis Coli#P01468#APC#
- Complex_br_(Adenomatous Polyposis Coli/Axin/_br_PP2A/_Beta_-Catenin/_br_Siah-1/Ebi): symbol s159; complex; in Plasma Membrane; initial 0. Long Name: Long Name: Long name not specified Synonym: Synonym not specified Accession: U05617 Heterodimer Member Info: Axin#PROTEIN#Axin#P01429#Axis Inhibitor Protein|Conductin#;Beta-Catenin#PROTEIN#Beta-Catenin#P01432#Armadillo#;Siah-1#PROTEIN#Seven in absentia homolog 1#P01433#seven in absentia|seven in absentia homolog|siah|sina#;PP2A#PROTEIN#Protein phosphatase 2A#P01438#PP2A|PP2A B56 subunit|Protein Phosphatase 2A#;Ebi#PROTEIN#Ebi#P01453#IRA1#;Adenomatous Polyposis Coli#PROTEIN#Adenomatous Polyposis Coli#P01468#APC#
- _Beta_-Catenin [Nucleus]: symbol s232; protein; initial 0; UniProt P35222 CTNNB1. Long Name: Beta-Catenin Synonym: Armadillo Accession: P01432
- Complex_br_(TCF/Smad4/_br__Beta_-Catenin): symbol s176; complex; in Nucleus; initial 0. Long Name: Long Name: Long name not specified Synonym: Synonym not specified Accession: U05606 Heterodimer Member Info: Beta-Catenin#PROTEIN#Beta-Catenin#P01432#Armadillo#;TCF#PROTEIN#T cell factor#P01437#LEF|Lymphocyte Enhance Binding Factor|Pangolin|T Cell Factor#;Smad4#PROTEIN#Mothers against decapentaplegic homolog 4#P01455#MAD homolog 1|MAD homolog 4|Mothers against decapentaplegic homolog 1|Mothers against decapentaplegic homolog 4|Smad1#
- Complex_br_(TCF/_Beta_-Catenin/_br_Smad4/Bcl9): symbol s179; complex; in Nucleus; initial 0. Long Name: Long Name: Long name not specified Synonym: Synonym not specified Accession: U05636 Heterodimer Member Info: Beta-Catenin#PROTEIN#Beta-Catenin#P01432#Armadillo#;TCF#PROTEIN#T cell factor#P01437#LEF|Lymphocyte Enhance Binding Factor|Pangolin|T Cell Factor#;Bcl9#PROTEIN#B-cell lymphoma 9#P01450#B-cell lymphoma 9|Legless|Lgs#;Smad4#PROTEIN#Mothers against decapentaplegic homolog 4#P01455#MAD homolog 1|MAD homolog 4|Mothers against decapentaplegic homolog 1|Mothers against decapentaplegic homolog 4|Smad1#
- Complex_br_(Bcl9/_Beta_-Catenin/_br_TCF/Smad4/_br_Pygo): symbol s183; complex; in Nucleus; initial 0. Long Name: Long Name: Long name not specified Synonym: Synonym not specified Accession: U05619 Heterodimer Member Info: Beta-Catenin#PROTEIN#Beta-Catenin#P01432#Armadillo#;TCF#PROTEIN#T cell factor#P01437#LEF|Lymphocyte Enhance Binding Factor|Pangolin|T Cell Factor#;Bcl9#PROTEIN#B-cell lymphoma 9#P01450#B-cell lymphoma 9|Legless|Lgs#;Smad4#PROTEIN#Mothers against decapentaplegic homolog 4#P01455#MAD homolog 1|MAD homolog 4|Mothers against decapentaplegic homolog 1|Mothers against decapentaplegic homolog 4|Smad1#;Pygo#PROTEIN#Pygopus#P01464#Pygopus#
- Complex_br_(_Beta_-Catenin/TCF/_br_Smad4/Bcl9/_br_Pygo/SWI/_br_SNF): symbol s188; complex; in Nucleus; initial 0. Long Name: Long Name: Long name not specified Synonym: Synonym not specified Accession: U05623 Heterodimer Member Info: Beta-Catenin#PROTEIN#Beta-Catenin#P01432#Armadillo#;SWI/SNF#PROTEIN#Switched/Sucrose Non Fermentation#P01435#Switched/Sucrose Non Fermentation#;TCF#PROTEIN#T cell factor#P01437#LEF|Lymphocyte Enhance Binding Factor|Pangolin|T Cell Factor#;Bcl9#PROTEIN#B-cell lymphoma 9#P01450#B-cell lymphoma 9|Legless|Lgs#;Smad4#PROTEIN#Mothers against decapentaplegic homolog 4#P01455#MAD homolog 1|MAD homolog 4|Mothers against decapentaplegic homolog 1|Mothers against decapentaplegic homolog
- Complex_br_(Adenomatous Polyposis Coli/_Beta_-Catenin/_br_Axin/PP2A/_br_Diversin/Casein Kinase 1): symbol s245; complex; in Plasma Membrane; initial 0. Long Name: Long Name: Long name not specified Synonym: Synonym not specified Accession: U05616 Heterodimer Member Info: Axin#PROTEIN#Axin#P01429#Axis Inhibitor Protein|Conductin#;Beta-Catenin#PROTEIN#Beta-Catenin#P01432#Armadillo#;PP2A#PROTEIN#Protein phosphatase 2A#P01438#PP2A|PP2A B56 subunit|Protein Phosphatase 2A#;Casein Kinase 1#PROTEIN#Casein Kinase 1#P01460#CK1#;Diversin#PROTEIN#Diversin#P01466#Ankrd6#;Adenomatous Polyposis Coli#PROTEIN#Adenomatous Polyposis Coli#P01468#APC#
- Complex_br_(Adenomatous Polyposis Coli/_Beta_-Catenin/_br_Glycogen Synthase Kinase-3_Beta_/Axin/_br_PP2A/Diversin/_br_Casein Kinase 1): symbol s252; complex; in Plasma Membrane; initial 5. Long Name: Long Name: Long name not specified Synonym: Synonym not specified Accession: U05639 Heterodimer Member Info: Axin#PROTEIN#Axin#P01429#Axis Inhibitor Protein|Conductin#;Beta-Catenin#PROTEIN#Beta-Catenin#P01432#Armadillo#;PP2A#PROTEIN#Protein phosphatase 2A#P01438#PP2A|PP2A B56 subunit|Protein Phosphatase 2A#;Glycogen Synthase Kinase-3Beta#PROTEIN#Glycogen Synthase Kinase-3Beta#P01441#GSK3B|GSK3Beta|Sgg|Shaggy|Zeste White 3|Zw3#;Casein Kinase 1#PROTEIN#Casein Kinase 1#P01460#CK1#;Diversin#PROTEIN#Diversin#P01466#Ankrd6#;Adenomatous Polyposis Coli#PROTEIN#Adenomatous Polyposis Coli#P01
- Ubiquitin: symbol s268; simple molecule; in Plasma Membrane; initial 1. Long Name: Ubiquitin Synonym: Synonym not specified Accession: S01883
- _Beta_-Catenin (phosphorylated, phosphorylated, phosphorylated, phosphorylated, ubiquitinated) [Plasma Membrane]: symbol s260; protein; initial 0; UniProt P35222 CTNNB1. Long Name: Beta-Catenin Synonym: Armadillo Accession: P01432
- _Beta_-Catenin (ubiquitinated) [Plasma Membrane]: symbol s270; protein; initial 0; UniProt P35222 CTNNB1. Long Name: Beta-Catenin Synonym: Armadillo Accession: P01432
- Complex_br_(Adenomatous Polyposis Coli/_Beta_-Catenin/_br_Siah-1/Ebi/_br_Axin/PP2A): symbol s275; complex; in Plasma Membrane; initial 0. Long Name: Long Name: Long name not specified Synonym: Synonym not specified Accession: U05609 Heterodimer Member Info: Axin#PROTEIN#Axin#P01429#Axis Inhibitor Protein|Conductin#;Beta-Catenin#PROTEIN#Beta-Catenin#P01432#Armadillo#;Siah-1#PROTEIN#Seven in absentia homolog 1#P01433#seven in absentia|seven in absentia homolog|siah|sina#;PP2A#PROTEIN#Protein phosphatase 2A#P01438#PP2A|PP2A B56 subunit|Protein Phosphatase 2A#;Ebi#PROTEIN#Ebi#P01453#IRA1#;Adenomatous Polyposis Coli#PROTEIN#Adenomatous Polyposis Coli#P01468#APC#
- Complex_br_(Adenomatous Polyposis Coli/_Beta_-Catenin/_br_Axin/PP2A): symbol s278; complex; in Plasma Membrane; initial 0. Long Name: Long Name: Long name not specified Synonym: Synonym not specified Accession: U05635 Heterodimer Member Info: Axin#PROTEIN#Axin#P01429#Axis Inhibitor Protein|Conductin#;Beta-Catenin#PROTEIN#Beta-Catenin#P01432#Armadillo#;PP2A#PROTEIN#Protein phosphatase 2A#P01438#PP2A|PP2A B56 subunit|Protein Phosphatase 2A#;Adenomatous Polyposis Coli#PROTEIN#Adenomatous Polyposis Coli#P01468#APC#
- Complex_br_(Dishevelled/Beta-Arrestin/_br_Frodo) [Plasma Membrane]: symbol s286; complex; initial 0. Long Name: Long Name: Long name not specified Synonym: Synonym not specified Accession: U05629 Heterodimer Member Info: Dishevelled#PROTEIN#Dishevelled#P01447#Dvl#;Beta-Arrestin#PROTEIN#Beta-Arrestin#P01456#BetaArr1|BetaArr2#;Frodo#PROTEIN#Frodo#P01470#frd#